A human disease entry

[Genes]
* (HPE2) SIX3 (SIX homeobox 3)
* (HPE3) SHH (sonic hedgehog signaling molecule)
* (HPE4) TGIF1 (TGFB induced factor homeobox 1)
* (HPE5) ZIC2 (Zic family zinc finger 2)
* (HPE7) PTCH1 (patched 1)
* (HPE9) GLI2 (GLI family zinc finger 2)
* (HPE10) DISP1 (dispatched RND transporter family member 1)
* (HPE11) CDON (cell adhesion associated, oncogene regulated)
* (HPE12) CNOT1 (CCR4-NOT transcription complex subunit 1)
* (HPE13) STAG2 (STAG2 cohesin complex component)
* (HPE14) PLCH1 (phospholipase C eta 1)

[Pathways]
* Hedgehog signaling pathway (hsa04340)
* Cell cycle (hsa04110)

[Networks]
* HH signaling (nt06501)
* Chromosome cohesion and segregation (nt06512)

This disease is Holoprosencephaly.
KEGG disease H00267
Category: Congenital malformation

Holoprosencephaly (HPE) is characterized by incomplete separation of forebrain and facial components into left and right sides.

[Classification]
* Human diseases in ICD-11 classification > 20 Developmental anomalies > Structural developmental anomalies primarily affecting one body system > Structural developmental anomalies of the nervous system > LA05  Cerebral structural developmental anomalies
* Pathway-based classification of diseases > Signal transduction > nt06501  HH signaling
* Pathway-based classification of diseases > Cellular process > nt06512  Chromosome cohesion and segregation

[Cross-references]
* ICD-11: LA05.2
* MeSH: D016142
* OMIM: 236100 157170 142945 142946 609637 605934 610828 609408 610829 621143 614226 618500 301043 619895

[References]
* Fernandes M and Hebert JM. The ups and downs of holoprosencephaly: dorsal versus ventral patterning forces. Clin Genet 73:413-23 (2008) doi:10.1111/j.1399-0004.2008.00994.x
* Dubourg C et al. Holoprosencephaly. Orphanet J Rare Dis 2:8 (2007) doi:10.1186/1750-1172-2-8
* Cohen MM Jr. Holoprosencephaly: clinical, anatomic, and molecular dimensions. Birth Defects Res A Clin Mol Teratol 76:658-73 (2006) doi:10.1002/bdra.20295
* Wallis DE et al. Mutations in the homeodomain of the human SIX3 gene cause holoprosencephaly. Nat Genet 22:196-8 (1999) PMID:10369266 [HPE2]
* Roessler E et al. Mutations in the human Sonic Hedgehog gene cause holoprosencephaly. Nat Genet 14:357-60 (1996) PMID:8896572 [HPE3]
* Gripp KW et al. Mutations in TGIF cause holoprosencephaly and link NODAL signalling to human neural axis determination. Nat Genet 25:205-8 (2000) PMID:10835638 [HPE4]
* Brown SA et al. Holoprosencephaly due to mutations in ZIC2, a homologue of Drosophila odd-paired. Nat Genet 20:180-3 (1998) PMID:9771712 [HPE5]
* Ming JE et al. Mutations in PATCHED-1, the receptor for SONIC HEDGEHOG, are associated with holoprosencephaly. Hum Genet 110:297-301 (2002) PMID:11941477 [HPE7]
* Roessler E et al. Loss-of-function mutations in the human GLI2 gene are associated with pituitary anomalies and holoprosencephaly-like features. Proc Natl Acad Sci U S A 100:13424-9 (2003) PMID:14581620 [HPE9]
* Lavillaureix A et al. DISP1 deficiency: Monoallelic and biallelic variants cause a spectrum of midline craniofacial malformations. Genet Med 26:101126 (2024) PMID:38529886 [HPE10]
* Bae GU et al. Mutations in CDON, encoding a hedgehog receptor, result in holoprosencephaly and defective interactions with other hedgehog receptors. Am J Hum Genet 89:231-40 (2011) PMID:21802063 [HPE11]
* De Franco E et al. A Specific CNOT1 Mutation Results in a Novel Syndrome of Pancreatic Agenesis and Holoprosencephaly through Impaired Pancreatic and Neurological Development. Am J Hum Genet 104:985-989 (2019) PMID:31006513 [HPE12]
* Kruszka P et al. Cohesin complex-associated holoprosencephaly. Brain 142:2631-2643 (2019) PMID:31334757 [HPE13]
* Drissi I et al. Mutations in phospholipase C eta-1 (PLCH1) are associated with holoprosencephaly. J Med Genet 59:358-365 (2022) PMID:33820834 [HPE14]
